ATP de novo Synthesis in Helicobacter pylori 26695
Subsystem of iIT341, a genome-scale metabolic model of Helicobacter pylori 26695. It holds 3 reactions and 3 genes.

- L-Aspartate + GTP + IMP -> N6-(1,2-Dicarboxyethyl)-AMP + GDP + 2 H+ + Phosphate in the cytosol. Adenylosuccinate synthase (EC 6.3.4.4), encoded by HP0255. Rhea 15755, 15756; KEGG R01135; MetaNetX MNXR95495.
- N6-(1,2-Dicarboxyethyl)-AMP <-> AMP + Fumarate in the cytosol. Adenylsuccinate lyase (EC 4.3.2.2), encoded by HP1112. Rhea 16854, 16853; KEGG R01083; MetaNetX MNXR95493.
- AMP + ATP <-> 2 ADP in the cytosol. Adenylate kinase (EC 2.7.4.3), encoded by adk [HP0618]. Rhea 12975, 12973; KEGG R00127; MetaNetX MNXR95450.